RHEA:40951: N(2)-acetyl-L-2,4-diaminobutanoate deacetylase

Enzyme classification: EC 3.5.1.125, N(2)-acetyl-L-2,4-diaminobutanoate deacetylase
Equation: (2S)-2-acetamido-4-aminobutanoate + H2O = L-2,4-diaminobutanoate + acetate
Left side:
- (2S)-2-acetamido-4-aminobutanoate [(2S)-2-acetamido-4-aminobutanoic acid zwitterion]: CHEBI:77587; formula C6H12N2O3, charge 0; SMILES CC(=O)N[C@@H](CC[NH3+])C(=O)[O-]
- H2O [water]: CHEBI:15377; formula H2O, charge 0; SMILES O
Right side:
- L-2,4-diaminobutanoate [L-2,4-diazaniumylbutyrate]: CHEBI:58761; formula C4H11N2O2, charge 1; SMILES [NH3+]CC[C@H]([NH3+])C(=O)[O-]
- acetate: CHEBI:30089; formula C2H3O2, charge -1; SMILES CC(=O)[O-]
Reaction SMILES (left to right): CC(=O)N[C@@H](CC[NH3+])C(=O)[O-].[H]O[H]>>[NH3+]CC[C@H]([NH3+])C(=O)[O-].CC(=O)[O-]
Status: approved, chemically balanced.
Cross-references: MetaCyc RXN-18396; KEGG R09801
Comment: submitter: Friedhelm Pfeiffer

Enzymes curated in Swiss-Prot (1 proteins, 1 organisms):
- Halomonas elongata (strain ATCC 33173 / DSM 2581 / NBRC 15536 / NCIMB 2198 / 1H9): doeB, N-alpha-acetyl-L-2,4-diaminobutyric acid deacetylase (E1V7W0; physiological direction left-to-right; experimental; PMID:20849449)

Literature: PMID:20849449
